Organism: Homo sapiens

Regulation collected from pathway and interaction resources:
- NEDD4 (E3 ubiquitin-protein ligase NEDD4) acts on [this gene product] [DOMINO, HINT, HPRD, HPRD-phos, Lit-BM-17, SPIKE; PMID 11359767, 10642508, 11244092, 12167593, 17013377, 9351815, 10212229]
- MAPK1 (Mitogen-activated protein kinase 1) inhibits [this gene product] [HPRD, PhosphoPoint, PhosphoSite, SIGNOR, iPTMnet; PMID 11805112]
- MAPK3 (Mitogen-activated protein kinase 3) inhibits [this gene product] [SIGNOR, iPTMnet; PMID 11805112]
- Signalling regulators without a cited paper, each activates [this gene product]: SGK1 [Wang]
- Transcription factors without a cited paper, each induces transcription of [this gene product]: SP1 [RegNetwork, TFactS, TRED, TRRD, DoRothEA confidence A]
- Ubiquitination at Lys6 by NEDD4 [HPRD; PMID 9351815]
- Ubiquitination at Lys8 by NEDD4 [HPRD; PMID 9351815]
- Ubiquitination at Lys10 by NEDD4 [HPRD; PMID 9351815]
- Ubiquitination at Lys12 by NEDD4 [HPRD; PMID 9351815]
- Ubiquitination at Lys13 by NEDD4 [HPRD; PMID 9351815]
- Ubiquitination at Lys26 by NEDD4 [HPRD; PMID 9351815]
- Phosphorylation at Thr622 by MAPK3 [SIGNOR; PMID 11805112]; MAPK1 [HPRD, KEA, SIGNOR; PMID 11805112]
- Binding partners, no direction known: NEDD4L [HINT, HPRD, LMPID, Lit-BM-17; PMID 11244092, 16416336, 18322022, 18498246, 17502380, 15328345, 16844684]; SCNN1A [HINT, HPRD, IntAct; PMID 16423824, 21775436, 30251954, 32729833, 10409621]; SCNN1B [HINT, HPRD; PMID 22526458, 30251954, 32729833, 8986818]; WWP2 [HPRD, SPIKE; PMID 12167593, 16713569]

Intercellular roles and location: cell surface, extracellular, intracellular, ion channel, plasma membrane, receptor, transmembrane, transporter

Target: SCNN1G
Identifier: P51170
Protein name: Epithelial sodium channel subunit gamma